diethyl fumarate
Mus musculus, Comparative Toxicogenomics Database, MeSH C035088

Diethyl fumarate results in increased expression of protein:
- Star (PMID 34768887)
